Target: AHNAK
Organism: Homo sapiens
Identifier: Q09666
Protein name: Neuroblast differentiation-associated protein AHNAK

Regulation collected from pathway and interaction resources:
- AKT1 (RAC-alpha serine/threonine-protein kinase) activates AHNAK [HPRD, PhosphoPoint, Wang; PMID 11535620]
- MAPK1 (Mitogen-activated protein kinase 1) acts on AHNAK [SIGNOR, iPTMnet; PMID 22028470]
- PRKACA (cAMP-dependent protein kinase catalytic subunit alpha) acts on AHNAK [Kinexus; PMID 17564427]
- Signalling regulators without a cited paper, each acts on AHNAK: AURKB [PhosphoSite, iPTMnet]; CDK1 [HPRD, PhosphoSite, iPTMnet, phosphoELM]; PDK1 [HPRD, PhosphoSite, phosphoELM]
- Signalling regulators without a cited paper, each activates AHNAK: CAPN3 [Wang]
- AR (Androgen receptor) regulates transcription of AHNAK [HTRIdb; PMID 20610535]
- FOXP3 (Forkhead box protein P3) regulates transcription of AHNAK [HTRIdb; PMID 20554955]
- STAT6 (Signal transducer and activator of transcription 6) regulates transcription of AHNAK [PAZAR; PMID 21828071]
- hsa-miR-1251-5p targets the mRNA of AHNAK [miRTarBase; PMID 35321017]
- hsa-miR-3187 targets the mRNA of AHNAK [miRTarBase; PMID 33269007]
- Phosphorylation at Thr158 by PRKACA [KEA; PMID 17564427]; AURKB [PhosphoSite]
- Phosphorylation at Ser216 by MAPK1 [SIGNOR; PMID 22028470]
- Phosphorylation at Thr694 by MAPK1 [SIGNOR; PMID 22028470]
- Phosphorylation at Ser5099 by MAPK1 [SIGNOR; PMID 22028470]
- Phosphorylation at Ser5110 by MAPK1 [SIGNOR; PMID 22028470]
- Phosphorylation at Ser5763 by CDK1 [HPRD, PhosphoSite, phosphoELM]
- Phosphorylation at Ser5782 by PDK1 [HPRD, PhosphoSite, phosphoELM]
- Phosphorylation at Thr5794 by MAPK1 [SIGNOR; PMID 22028470]
- Binding partners, no direction known: AHNAK [HINT, HuRI; PMID 22940583, 23415230]; EGFR [IntAct, Lit-BM-17; PMID 20029029, 31980649, 24189400]; S100A10 [HINT, IntAct, Lit-BM-17; PMID 23275167, 23415230, 30021884]

Intercellular roles and location: ecm, intracellular
NetPath pathways: Epidermal growth factor receptor (EGFR)